9-cis-4-oxo-13,14-dihydro-retinoic acid
Mus musculus, Comparative Toxicogenomics Database, MeSH C464754

Effects on cell and tissue processes:
- AHR protein affects the reaction [[Tetrachlorodibenzodioxin affects retinoid metabolic process] which results in decreased abundance of 9-cis-4-oxo-13,14-dihydro-retinoic acid], in Liver (PMID 33607186)
- AHR protein affects the reaction [[Tetrachlorodibenzodioxin affects retinoid metabolic process] which results in decreased abundance of 9-cis-4-oxo-13,14-dihydro-retinoic acid], in Kidney (PMID 33607186)
- [Tetrachlorodibenzodioxin affects retinoid metabolic process] which results in decreased abundance of 9-cis-4-oxo-13,14-dihydro-retinoic acid, in Liver (PMID 33607186)
- [Tetrachlorodibenzodioxin affects retinoid metabolic process] which results in decreased abundance of 9-cis-4-oxo-13,14-dihydro-retinoic acid, in Kidney (PMID 33607186)
